# The DUF4175/4401 (DUF4175/4401) Family (TC 9.B.426)

Transporter Classification Database family. Class 9: Incompletely Characterized Transport Systems; subclass 9.B: Putative transport proteins.

The DUF4175/4401 (DUF4175/4401) Family

This family consists of proteins that probably have 3 TMSs, sometimes with C-terminal hydrophilic domains, and sometimes with N-terminal hydrophilic domains. A few may have up to 6 TMSs, possiblly due to an internal duplication of the 3 TMS unit. These proteins may (or may not) be distantly related to protein 9.B.143.4.2 which may have 6 or 8 TMSs.